A mathematical model

Compartments: NRF2 target genes (size 1); Other (size 1); default (size 1)

Species
- UGT1A3 [default]: symbol species_0; initial 0; Ensembl ENSG00000243135
- HSPA1A [default]: symbol species_1; initial 0; Ensembl ENSG00000204389
- SLC2A4 [default]: symbol species_2; initial 0; Ensembl ENSG00000181856
- SLC7A11 [default]: symbol species_3; initial 0; Ensembl ENSG00000151012
- SLC39A3 [default]: symbol species_4; initial 0; Ensembl ENSG00000141873
- Ligand [default]: symbol species_5; initial 0; CHEBI:48705
- SQSTM1 [default]: symbol species_6; initial 0; Ensembl ENSG00000161011
- SLC6A11 [default]: symbol species_7; initial 0; Ensembl ENSG00000132164
- EPHA3 [default]: symbol species_8; initial 0; Ensembl ENSG00000044524
- a7f2b [NRF2 target genes]: symbol species_9; initial 0
- SLC2A10 [default]: symbol species_10; initial 0; Ensembl ENSG00000197496
- SLC5A11 [default]: symbol species_11; initial 0; Ensembl ENSG00000158865
- SLC5A4 [default]: symbol species_12; initial 0; Ensembl ENSG00000100191
- SLC6A18 [default]: symbol species_13; initial 0; Ensembl ENSG00000164363
- SLC2A6 [default]: symbol species_14; initial 0; Ensembl ENSG00000160326
- SLC39A7 [default]: symbol species_15; initial 0; Ensembl ENSG00000112473
- DNAJB1 [default]: symbol species_16; initial 0; Ensembl ENSG00000132002
- SLC6A17 [default]: symbol species_17; initial 0; Ensembl ENSG00000197106
- SLC5A12 [default]: symbol species_18; initial 0; Ensembl ENSG00000148942
- TXN [default]: symbol species_19; initial 0; Ensembl ENSG00000136810
- TGFA [default]: symbol species_20; initial 0; Ensembl ENSG00000163235
- TXNRD3 [default]: symbol species_21; initial 0; Ensembl ENSG00000197763
- NFE2L2 [default]: symbol species_22; initial 0; Ensembl ENSG00000116044
- SLC6A19 [default]: symbol species_23; initial 0; Ensembl ENSG00000174358
- SLC5A8 [default]: symbol species_24; initial 0; Ensembl ENSG00000256870
- ADH7 [default]: symbol species_25; initial 0; Ensembl ENSG00000196344
- PTGR1 [default]: symbol species_26; initial 0; Ensembl ENSG00000106853
- Degradation [Other]: symbol species_27; initial 0
- NFE2L2 [default]: symbol species_28; initial 0; Ensembl ENSG00000116044
- KEAP1 [Other]: symbol species_29; initial 0; Ensembl ENSG00000079999
- HSP90AB1 [default]: symbol species_30; initial 0; Ensembl ENSG00000096384
- SLC6A6 [default]: symbol species_31; initial 0; Ensembl ENSG00000131389
- CBR1 [default]: symbol species_32; initial 0; Ensembl ENSG00000159228
- GSTA3 [default]: symbol species_33; initial 0; Ensembl ENSG00000174156
- BLVRB [default]: symbol species_34; initial 0; Ensembl ENSG00000090013
- SOD3 [default]: symbol species_35; initial 0; Ensembl ENSG00000109610
- SLC6A7 [default]: symbol species_36; initial 0; Ensembl ENSG00000011083
- SLC39A6 [default]: symbol species_37; initial 0; Ensembl ENSG00000141424
- SLC5A10 [default]: symbol species_38; initial 0; Ensembl ENSG00000154025
- SLC6A9 [default]: symbol species_39; initial 0; Ensembl ENSG00000196517
- GSTM1 [default]: symbol species_40; initial 0; Ensembl ENSG00000134184
- PDGFB [default]: symbol species_41; initial 0; Ensembl ENSG00000100311
- GCLC [default]: symbol species_42; initial 0; Ensembl ENSG00000001084
- SLC39A11 [default]: symbol species_43; initial 0; Ensembl ENSG00000133195
- dcf74 [NRF2 target genes]: symbol species_44; initial 0
- SLC5A2 [default]: symbol species_45; initial 0; Ensembl ENSG00000140675
- SLC6A5 [default]: symbol species_46; initial 0; Ensembl ENSG00000165970
- CES2 [default]: symbol species_47; initial 0; Ensembl ENSG00000172831
- SLC6A8 [default]: symbol species_48; initial 0; Ensembl ENSG00000130821
- PRDX1 [default]: symbol species_49; initial 0; Ensembl ENSG00000117450
- SLC2A1 [default]: symbol species_50; initial 0; Ensembl ENSG00000117394
- UGT1A7 [default]: symbol species_51; initial 0; Ensembl ENSG00000244122
- MGST3 [default]: symbol species_52; initial 0; Ensembl ENSG00000143198
- RXRA [default]: symbol species_53; initial 0; Ensembl ENSG00000186350
- KEAP1 [default]: symbol species_54; initial 0; Ensembl ENSG00000079999
- abaa5 [NRF2 target genes]: symbol species_55; initial 0
- SLC39A5 [default]: symbol species_56; initial 0; Ensembl ENSG00000139540
- GSTP1 [default]: symbol species_57; initial 0; Ensembl ENSG00000084207
- SLC6A15 [default]: symbol species_58; initial 0; Ensembl ENSG00000072041
- GCLM [default]: symbol species_59; initial 0; Ensembl ENSG00000023909
- NRG1 [default]: symbol species_60; initial 0; Ensembl ENSG00000157168
- CES4A [default]: symbol species_61; initial 0; Ensembl ENSG00000172824
- SLC39A10 [default]: symbol species_62; initial 0; Ensembl ENSG00000196950
- SLC6A20 [default]: symbol species_63; initial 0; Ensembl ENSG00000163817
- GSTA5 [default]: symbol species_64; initial 0; Ensembl ENSG00000182793
- GSTM3 [default]: symbol species_65; initial 0; Ensembl ENSG00000134202
- PRDX6 [default]: symbol species_66; initial 0; Ensembl ENSG00000117592
- SRXN1 [default]: symbol species_67; initial 0; Ensembl ENSG00000271303
- SLC6A2 [default]: symbol species_68; initial 0; Ensembl ENSG00000103546
- NFE2L2 [default]: symbol species_69; initial 0; Ensembl ENSG00000116044
- MAFF [default]: symbol species_70; initial 0; Ensembl ENSG00000185022
- GSTA4 [default]: symbol species_71; initial 0; Ensembl ENSG00000170899
- SLC2A3 [default]: symbol species_72; initial 0; Ensembl ENSG00000059804
- SLC39A1 [default]: symbol species_73; initial 0; Ensembl ENSG00000143570
- GSTA2 [default]: symbol species_74; initial 0; Ensembl ENSG00000244067
- SLC2A12 [default]: symbol species_75; initial 0; Ensembl ENSG00000146411
- SLC5A3 [default]: symbol species_76; initial 0; Ensembl ENSG00000198743
- SLC2A14 [default]: symbol species_77; initial 0; Ensembl ENSG00000173262
- de346 [Other]: symbol species_78; initial 0
- GSTT2 [default]: symbol species_79; initial 0; Ensembl ENSG00000099984
- GSR [default]: symbol species_80; initial 0; Ensembl ENSG00000104687
- UGT1A4 [default]: symbol species_81; initial 0; Ensembl ENSG00000244474
- UGT2B7 [default]: symbol species_82; initial 0; Ensembl ENSG00000171234
- CBR3 [default]: symbol species_83; initial 0; Ensembl ENSG00000159231
- NQO1 [default]: symbol species_84; initial 0; Ensembl ENSG00000181019
- CES5A [default]: symbol species_85; initial 0; Ensembl ENSG00000159398
- SLC2A2 [default]: symbol species_86; initial 0; Ensembl ENSG00000163581
- ABCC4 [default]: symbol species_87; initial 0; Ensembl ENSG00000125257
- Ligand [default]: symbol species_88; initial 0; CHEBI:48705
- ABCC3 [default]: symbol species_89; initial 0; Ensembl ENSG00000108846
- CES3 [default]: symbol species_90; initial 0; Ensembl ENSG00000172828
- HBEGF [default]: symbol species_91; initial 0; Ensembl ENSG00000113070
- SLC5A5 [default]: symbol species_92; initial 0; Ensembl ENSG00000105641
- EGR1 [default]: symbol species_93; initial 0; Ensembl ENSG00000120738
- FTL [default]: symbol species_94; initial 0; Ensembl ENSG00000087086
- CYP2A6 [default]: symbol species_95; initial 0; Ensembl ENSG00000255974
- SERPINA1 [default]: symbol species_96; initial 0; Ensembl ENSG00000197249
- d2707 [NRF2 target genes]: symbol species_97; initial 0
- PGD [default]: symbol species_98; initial 0; Ensembl ENSG00000142657
- SLC39A12 [default]: symbol species_99; initial 0; Ensembl ENSG00000148482
- GSTA1 [default]: symbol species_100; initial 0; Ensembl ENSG00000243955
- G6PD [default]: symbol species_101; initial 0; Ensembl ENSG00000160211
- SLC39A9 [default]: symbol species_102; initial 0; Ensembl ENSG00000029364
- SLC6A3 [default]: symbol species_103; initial 0; Ensembl ENSG00000142319
- ALDH3A1 [default]: symbol species_104; initial 0; Ensembl ENSG00000108602
- SLC2A11 [default]: symbol species_105; initial 0; Ensembl ENSG00000133460
- SLC5A1 [default]: symbol species_106; initial 0; Ensembl ENSG00000100170
- GPX2 [default]: symbol species_107; initial 0; Ensembl ENSG00000176153
- TGFB1 [default]: symbol species_108; initial 0; Ensembl ENSG00000105329
- UGT1A1 [default]: symbol species_109; initial 0; Ensembl ENSG00000241635
- SLC5A9 [default]: symbol species_110; initial 0; Ensembl ENSG00000117834
- AGER [default]: symbol species_111; initial 0; Ensembl ENSG00000204305
- GSTM5 [default]: symbol species_112; initial 0; Ensembl ENSG00000134201
- PPARD [default]: symbol species_113; initial 0; Ensembl ENSG00000112033
- HSP90AA1 [default]: symbol species_114; initial 0; Ensembl ENSG00000080824
- MAFG [default]: symbol species_115; initial 0; Ensembl ENSG00000197063
- SLC6A14 [default]: symbol species_116; initial 0; Ensembl ENSG00000268104
- SLC5A6 [default]: symbol species_117; initial 0; Ensembl ENSG00000138074
- EPHA2 [default]: symbol species_118; initial 0; Ensembl ENSG00000142627
- SLC6A16 [default]: symbol species_119; initial 0; Ensembl ENSG00000063127
- CES1 [default]: symbol species_120; initial 0; Ensembl ENSG00000198848
- SLC5A7 [default]: symbol species_121; initial 0; Ensembl ENSG00000115665
- GSTT1 [default]: symbol species_122; initial 0; Ensembl ENSG00000277656
- HMOX1 [default]: symbol species_123; initial 0; Ensembl ENSG00000100292
- NFE2L2 [default]: symbol species_124; initial 0; Ensembl ENSG00000116044
- SLC39A14 [default]: symbol species_125; initial 0; Ensembl ENSG00000104635
- MGST2 [default]: symbol species_126; initial 0; Ensembl ENSG00000085871
- SLC2A5 [default]: symbol species_127; initial 0; Ensembl ENSG00000142583
- ARE [NRF2 target genes]: symbol species_128; initial 0
- FGF13 [default]: symbol species_129; initial 0; Ensembl ENSG00000129682
- GSTM2 [default]: symbol species_130; initial 0; Ensembl ENSG00000213366
- SLC2A9 [default]: symbol species_131; initial 0; Ensembl ENSG00000109667
- SLC39A2 [default]: symbol species_132; initial 0; Ensembl ENSG00000165794
- fdee3 [NRF2 target genes]: symbol species_133; initial 0
- SLC39A4 [default]: symbol species_134; initial 0; Ensembl ENSG00000147804
- UGT1A9 [default]: symbol species_135; initial 0; Ensembl ENSG00000241119
- ca661 [NRF2 target genes]: symbol species_136; initial 0
- SLC2A7 [default]: symbol species_137; initial 0; Ensembl ENSG00000197241
- SLC2A8 [default]: symbol species_138; initial 0; Ensembl ENSG00000136856
- Ligand [default]: symbol species_139; initial 0; CHEBI:48705
- CYP4A11 [default]: symbol species_140; initial 0; Ensembl ENSG00000187048
- SLC39A13 [default]: symbol species_141; initial 0; Ensembl ENSG00000165915
- ME1 [default]: symbol species_142; initial 0; Ensembl ENSG00000065833
- TXNRD1 [default]: symbol species_143; initial 0; Ensembl ENSG00000198431
- GGT1 [default]: symbol species_144; initial 0; Ensembl ENSG00000100031
- UGT1A6 [default]: symbol species_145; initial 0; Ensembl ENSG00000167165
- SLC6A13 [default]: symbol species_146; initial 0; Ensembl ENSG00000010379
- ABCC2 [default]: symbol species_147; initial 0; Ensembl ENSG00000023839
- f0197 [NRF2 target genes]: symbol species_148; initial 0
- SLC39A8 [default]: symbol species_149; initial 0; Ensembl ENSG00000138821
- SLC2A13 [default]: symbol species_150; initial 0; Ensembl ENSG00000151229
- TGFB2 [default]: symbol species_151; initial 0; Ensembl ENSG00000092969
- SLC6A4 [default]: symbol species_152; initial 0; Ensembl ENSG00000108576
- SLC6A1 [default]: symbol species_153; initial 0; Ensembl ENSG00000157103
- GPX3 [default]: symbol species_154; initial 0; Ensembl ENSG00000211445
- FTH1 [default]: symbol species_155; initial 0; Ensembl ENSG00000167996
- ABCC5 [default]: symbol species_156; initial 0; Ensembl ENSG00000114770
- ceb59 [NRF2 target genes]: symbol species_157; initial 0
- GSTM4 [default]: symbol species_158; initial 0; Ensembl ENSG00000168765
- TGFBR2 [default]: symbol species_159; initial 0; Ensembl ENSG00000163513
- HGF [default]: symbol species_160; initial 0; Ensembl ENSG00000019991

Reactions
1. b3f28 (biochemical reaction): de346 [Other] => Degradation [Other]
2. c6f7e (biochemical reaction): Ligand [default] (species_139) => de346 [Other]
3. dacfa (biochemical reaction): f0197 [NRF2 target genes] => ARE [NRF2 target genes]
4. a3f4d (biochemical reaction): de346 [Other] => f0197 [NRF2 target genes] + KEAP1 [Other]

This is NRF2 pathway (SBML model, repository wikipathways/sr24-curation).

Publication: PMID 24261707

NRF2 is part of a group of transcription factors called nuclear receptors. It is activated under oxidative stress conditions and subsequently activates several antioxidative genes and proteins.
Proteins on this pathway have targeted assays available via the [https://assays.cancer.gov/available_assays?wp_id=WP2884 CPTAC Assay Portal]
[Label:c26b0] Label cannot be part of reaction. Tranforming to Unknown